Reaction class: C5a-C8y:O5a+*-*+C8y:C1a+C2b-C1a+C8x; C6a-C8y:O6a+*-*+C8y:C2c+O6a-C8y+O1a
KEGG reaction class RC01075 (atom-type changes at the reaction centre, the different atoms and the matched atoms)

[Substrate-product pairs]
  2,3-Dihydroxytoluene / 2-Hydroxy-6-keto-2,4-heptadienoate

[Reactions]
  2,3-Dihydroxytoluene + Oxygen <=> 2-Hydroxy-6-keto-2,4-heptadienoate (R04089)

[Pathways]
  Xylene degradation (rn00622)
  Metabolic pathways (rn01100)
  Microbial metabolism in diverse environments (rn01120)
  Degradation of aromatic compounds (rn01220)

[Orthologs]
  catechol 2,3-dioxygenase [EC:1.13.11.2] (K00446)
  catechol 2,3-dioxygenase [EC:1.13.11.2] (K07104)
  3-methylcatechol 2,3-dioxygenase [EC:1.13.11.-] (K16270)
